iECSF_1327: Exchange
Organism: Escherichia coli SE15
3 reactions and 3 genes.

- O-Acetyl-L-serine + Thiosulfate => Acetate + S-Sulfo-L-cysteine in the cytosol. O-acetyl-L-serine sulfhydrylase (EC 2.5.1.47), encoded by ECSF_2284. Rhea 30891, 30893; KEGG R03132; MetaNetX MNXR95415.
- 2 Reduced glutathione + Hydrogen peroxide => Oxidized glutathione + 2 H2O in the cytosol. Glutathione peridoxase (EC 1.11.1.9), encoded by ECSF_1571. Rhea 16833, 16836; KEGG R00274; MetaNetX MNXR100446.
- Agmatine [periplasm] + Putrescine [cytosol] <=> Agmatine [cytosol] + Putrescine [periplasm]. Agmatine/putrescine antiporter (periplasm), encoded by ECSF_0506. MetaNetX MNXR95553.